# GTPase-activating protein SST2
KEGG ortholog K19838
Symbol: SST2

Pathways
MAPK signaling pathway - yeast (map04011)

Genes in model organisms
Saccharomyces cerevisiae (budding yeast): SST2

References
Dietzel C and Kurjan J. Pheromonal regulation and sequence of the Saccharomyces cerevisiae SST2 gene: a model for desensitization to pheromone. Mol Cell Biol 7:4169-77 (1987) PMID:2830483
Garrison TR et al. Feedback phosphorylation of an RGS protein by MAP kinase in yeast. J Biol Chem 274:36387-91 (1999) PMID:10593933
